ATRX-DAXX complex

Organism: Homo sapiens

Subunits
Transcriptional regulator ATRX (ATRX, UniProt P46100), EC 3.6.4.12. Could be a global transcriptional regulator. Modifies gene expression by affecting chromatin. May be involved in brain development and facial morphogenesis.
Death domain-associated protein 6 (DAXX, UniProt Q9UER7). Transcription corepressor known to repress transcriptional potential of several sumoylated transcription factors. Down-regulates basal and activated transcription. Its transcription repressor activity is modulated by recruiting it to subnuclear compartments like the nucleolus or PML/POD/ND10 nuclear bodies through interactions with MCSR1 and PML, respectively. Seems to regulate transcription in PML/POD/ND10 nuclear bodies together with PML and may influence TNFRSF6-dependent apoptosis thereby. Inhibits transcriptional activatiopn of PAX3 and ETS1 through direct protein-protein interactions. Modulates PAX5 activity; the function seems to involve CREBBP. Acts as an adapter protein in a MDM2-DAXX-USP7 complex by regulating the RING-finger E3 ligase MDM2 ubiquitination activity. Under non-stress condition, in association with the deubiquitinating USP7, prevents MDM2 self-ubiquitination and enhances the intrinsic E3 ligase activity of MDM2 towards TP53, thereby promoting TP53 ubiquitination and subsequent proteasomal degradation. Upon DNA damage, its association with MDM2 and USP7 is disrupted, resulting in increased MDM2 autoubiquitination and consequently, MDM2 degradation, which leads to TP53 stabilization. Acts as histone chaperone that facilitates deposition of histone H3.3. Acts as targeting component of the chromatin remodeling complex ATRX:DAXX which has ATP-dependent DNA translocase activity and catalyzes the replication-independent deposition of histone H3.3 in pericentric DNA repeats outside S-phase and telomeres, and the in vitro remodeling of H3.3-containing nucleosomes. Does not affect the ATPase activity of ATRX but alleviates its transcription repression activity. Upopn neuronal activation asociates with regulatory elements of selected immediate early genes where it promotes deposition of histone H3.3 which may be linked to transcriptional induction of these genes. Required for the recruitment of histone H3.3:H4 dimers to PML-nuclear bodies (PML-NBs); the process is independent of ATRX and facilitated by ASF1A; PML-NBs are suggested to function as regulatory sites for the incorporation of newly synthesized histone H3.3 into chromatin. In case of overexpression of centromeric histone variant CENPA (as found in various tumors) is involved in its mislocalization to chromosomes; the ectopic localization involves a heterotypic tetramer containing CENPA, and histones H3.3 and H4 and decreases binding of CTCF to chromatin. Proposed to mediate activation of the JNK pathway and apoptosis via MAP3K5 in response to signaling from TNFRSF6 and TGFBR2. Interaction with HSPB1/HSP27 may prevent interaction with TNFRSF6 and MAP3K5 and block DAXX-mediated apoptosis. In contrast, in lymphoid cells JNC activation and TNFRSF6-mediated apoptosis may not involve DAXX. Shows restriction activity towards human cytomegalovirus (HCMV).